RHEA:24120: leukotriene-E4 20-monooxygenase

Enzyme classification: EC 1.14.13.34, leukotriene-E4 20-monooxygenase
Equation: leukotriene E4 + NADPH + O2 + H(+) = 20-hydroxy-leukotriene E4 + NADP(+) + H2O
Left side:
- leukotriene E4 [leukotriene E4(1−)]: CHEBI:57462; formula C23H36NO5S, charge -1; SMILES CCCCC/C=C\C/C=C\C=C\C=C\[C@@H](SC[C@H]([NH3+])C(=O)[O-])[C@@H](O)CCCC(=O)[O-]
- NADPH [NADPH(4−)]: CHEBI:57783; formula C21H26N7O17P3, charge -4; SMILES NC(=O)C1=CN([C@@H]2O[C@H](COP(=O)([O-])OP(=O)([O-])OC[C@H]3O[C@@H](n4cnc5c(N)ncnc54)[C@H](OP(=O)([O-])[O-])[C@@H]3O)[C@@H](O)[C@H]2O)C=CC1
- O2 [dioxygen]: CHEBI:15379; formula O2, charge 0; SMILES O=O
- H(+) [hydron]: CHEBI:15378; formula H, charge 1; SMILES [H+]
Right side:
- 20-hydroxy-leukotriene E4 [20-hydroxy-leukotriene E4(1−)]: CHEBI:58584; formula C23H36NO6S, charge -1; SMILES [NH3+][C@@H](CS[C@H](/C=C/C=C/C=C\C/C=C\CCCCCO)[C@@H](O)CCCC(=O)[O-])C(=O)[O-]
- NADP(+) [NADP(3−)]: CHEBI:58349; formula C21H25N7O17P3, charge -3; SMILES NC(=O)c1ccc[n+]([C@@H]2O[C@H](COP(=O)([O-])OP(=O)([O-])OC[C@H]3O[C@@H](n4cnc5c(N)ncnc54)[C@H](OP(=O)([O-])[O-])[C@@H]3O)[C@@H](O)[C@H]2O)c1
- H2O [water]: CHEBI:15377; formula H2O, charge 0; SMILES O
Reaction SMILES (left to right): CCCCC/C=C\C/C=C\C=C\C=C\[C@@H](SC[C@H]([NH3+])C(=O)[O-])[C@@H](O)CCCC(=O)[O-].NC(=O)C1=CN([C@@H]2O[C@H](COP(=O)([O-])OP(=O)([O-])OC[C@H]3O[C@@H](N4C=NC5=C4N=CN=C5N)[C@H](OP(=O)([O-])[O-])[C@@H]3O)[C@@H](O)[C@H]2O)C=CC1.O=O.[H+]>>[NH3+][C@@H](CS[C@H](/C=C/C=C/C=C\C/C=C\CCCCCO)[C@@H](O)CCCC(=O)[O-])C(=O)[O-].NC(=O)C1=CC=C[N+]([C@@H]2O[C@H](COP(=O)([O-])OP(=O)([O-])OC[C@H]3O[C@@H](N4C=NC5=C4N=CN=C5N)[C@H](OP(=O)([O-])[O-])[C@@H]3O)[C@@H](O)[C@H]2O)=C1.[H]O[H]
Status: approved, chemically balanced.
Gene Ontology function: GO:0050052 leukotriene-E4 20-monooxygenase activity
Cross-references: MetaCyc LEUKOTRIENE-E4-20-MONOOXYGENASE-RXN; KEGG R04256

Literature: PMID:2826163
